Reaction: N,N-dihydroxy-L-valine (MNXM3057) + Flavin (MNXM729101) + H2O (WATER) = N-hydroxy-L-valine (MNXM3069) + Reduced flavin (MNXM728242) + O2 (MNXM735438)
Not balanced or not checked.
Compounds:
- N,N-dihydroxy-L-valine (MNXM3057; chebi:61142), C5H10NO4, charge -1, SMILES CC(C)[C@@H](C(=O)[O-])N(O)O
- Flavin (MNXM729101; seedM:cpd11630), C12H9N4O2*, charge 0, SMILES [*]N1C2=CC(C)=C(C)C=C2N=C2C(=O)NC(=O)N=C21
- H2O (WATER; mnx:WATER), H2O, charge 0, SMILES [H]O[H]
- N-hydroxy-L-valine (MNXM3069; chebi:61140), C5H10NO3, charge -1, SMILES CC(C)[C@H](NO)C(=O)[O-]
- Reduced flavin (MNXM728242; seedM:cpd21035), C12H11N4O2*, charge 0, SMILES [*]N1C2=CC(C)=C(C)C=C2NC2C(=O)NC(=O)N=C21
- O2 (MNXM735438; chebi:15379), O2, charge 0, SMILES O=O

The same reaction in each source database:
- ModelSEED: O2 + Reduced flavin + N-hydroxy-L-valine = H2O + H+ + Flavin + N,N-dihydroxy-L-valine

Names: CYP79D2

Source identifiers: ModelSEED rxn45599
MetaNetX MNXR186388
